DNAJB9 (DnaJ (Hsp40) homolog, subfamily B, member 9)
Signalling relations curated in SPIKE. Organism: Homo sapiens.

Interacts with: DLC1 (Y2H) [PMID 16169070]; FSCN1 (IP) [PMID 16169070]; TCEA2 (IP) [PMID 16169070]; SLC16A8 (IP) [PMID 16169070]; DYNLL1 (IP) [PMID 16169070]; PLK1 (IP) [PMID 16169070]; MYL6 (IP) [PMID 16169070]; RFK (IP) [PMID 16169070]